MNXR199863: reaction in the MetaNetX namespace

Reaction: erythritol + phosphate = D-erythritol 4-phosphate + H2O
Mass and charge balanced.
Compounds:
- erythritol (MNXM1371602; chebi:17113), C4H10O4, charge 0, SMILES OC[C@@H](O)[C@@H](O)CO
- phosphate (MNXM9; chebi:43474), HO4P, charge -2, SMILES [H]OP(=O)([O-])[O-]
- D-erythritol 4-phosphate (MNXM4547; chebi:57508), C4H9O7P, charge -2, SMILES O=P([O-])([O-])OC[C@@H](O)[C@@H](O)CO
- H2O (WATER; mnx:WATER), H2O, charge 0, SMILES [H]O[H]
EC numbers: 3.1.3

The same reaction in each source database:
- MetaCyc RXN-23189: D-erythritol 4-phosphate + H2O => erythritol + phosphate
